Kainic Acid
Macaca fascicularis, Comparative Toxicogenomics Database, MeSH D007608

Effects on cell and tissue processes:
- Kainic Acid affects regulation of blood pressure, in Cardiovascular System (PMID 38692910)
- Kainic Acid affects regulation of heart rate, in Cardiovascular System (PMID 38692910)
